Galactosamine (part 1 of 2)
Rattus norvegicus, Comparative Toxicogenomics Database, MeSH D005688

Galactosamine results in increased expression of mRNA:
- Acta2, Col1a1, Col3a1, Tgfb1 (PMID 27876602)
- H3f4, Igfbp1, Serpine1, Tnf (PMID 11779202)
- Ifng, Il12b, Il18 (PMID 22310181)
- Alb, Ambp (PMID 18779383)
- Bax, Casp3 (PMID 24565947)
- Il1b, Il6 (PMID 15135310)
- Ptn, Sdc3 (PMID 12057922)
- Actb (PMID 22563491)
- Nos2 (PMID 15565661)

Galactosamine results in increased expression of protein:
- Bax, Casp3, Casp9 (PMID 22118634)
- Acta2, Tgfb1 (PMID 27836788)
- Atm, Gpt (PMID 24565947)
- Afp (PMID 16965562)
- Nos2 (PMID 15565661)
- Ptgs2 (PMID 25620059)
- Ptn (PMID 12057922)
- Rela (PMID 22310181)
- Tnf (PMID 10221824)

Galactosamine results in decreased expression of protein:
- Alb, Hmox1, Nfe2l2, Nqo1 (PMID 22310181)
- Cyp1a2, Cyp2e1 (PMID 16208626)
- Apoe (PMID 6631239)
- Bcl2 (PMID 22118634)
- Nfkbia (PMID 15565661)
- Smad7 (PMID 27876602)

Galactosamine results in increased phosphorylation of protein:
- Chuk, Ikbkb (PMID 22310181)
- Mapk1, Mapk3 (PMID 25620059)
- Smad2, Smad3 (PMID 27876602)

Galactosamine results in increased activity of protein:
- Ache, Xdh (PMID 35673974)
- Cat, Mpo (PMID 31022331)
- Casp3 (PMID 15610455)

Galactosamine results in decreased expression of mRNA:
- Bcl2 (PMID 24565947)
- Ppia (PMID 22563491)
- Il10 (PMID 22310181)

Galactosamine results in decreased activity of protein:
- Cat (PMID 27836788)
- Gsr (PMID 35673974)
- Lcat (PMID 6631239)

Galactosamine affects the localization of protein:
- Nfe2l2 (PMID 22310181)

Galactosamine results in increased expression of promoter:
- Nos2 (PMID 15565661)

Interactions in context:
- Vitamin U inhibits the reaction [Galactosamine results in increased activity of ACHE protein] (PMID 35673974)
- Genistein inhibits the reaction [Galactosamine results in increased expression of ACTA2 mRNA] (PMID 27876602)
- Genistein inhibits the reaction [Galactosamine results in increased expression of ACTA2 protein] (PMID 27876602)
- glycine propionyl carnitine inhibits the reaction [Galactosamine results in increased expression of ACTA2 protein] (PMID 27836788)
- [ALB protein co-treated with [Lipopolysaccharides co-treated with Galactosamine]] results in increased expression of IL10 protein (PMID 17963606)
- [ALB protein co-treated with [Lipopolysaccharides co-treated with Galactosamine]] results in increased expression of TNF protein (PMID 17963606)
- [lipopolysaccharide, Escherichia coli O111 B4 co-treated with Galactosamine] results in decreased expression of ALB protein (PMID 35838105)
- purpurin anthraquinone inhibits the reaction [[lipopolysaccharide, Escherichia coli O111 B4 co-treated with Galactosamine] results in decreased expression of ALB protein] (PMID 35838105)
- 4-phenylbutyric acid inhibits the reaction [[Lipopolysaccharides co-treated with Galactosamine] results in increased expression of ATF4 mRNA] (PMID 28844859)
- 4-phenylbutyric acid inhibits the reaction [[Lipopolysaccharides co-treated with Galactosamine] results in increased expression of ATF4 protein] (PMID 28844859)
- [Lipopolysaccharides co-treated with Galactosamine] results in increased expression of ATF4 mRNA (PMID 28844859)
- [Lipopolysaccharides co-treated with Galactosamine] results in increased expression of ATF4 protein (PMID 28844859)
- glycine propionyl carnitine inhibits the reaction [Galactosamine results in increased expression of ATM protein] (PMID 24565947)
- [Galactosamine co-treated with Lipopolysaccharides] results in increased expression of BAX mRNA (PMID 21401295)
- glycine propionyl carnitine inhibits the reaction [Galactosamine results in increased expression of BAX mRNA] (PMID 24565947)
- glycine propionyl carnitine inhibits the reaction [Galactosamine results in decreased expression of BCL2 mRNA] (PMID 24565947)
- mangiferin inhibits the reaction [Galactosamine results in decreased expression of BCL2 protein] (PMID 22118634)
- [Galactosamine co-treated with Lipopolysaccharides] results in increased expression of BID mRNA (PMID 21401295)
- [lipopolysaccharide, Escherichia coli O111 B4 co-treated with Galactosamine] results in increased cleavage of BID protein (PMID 12907702)
- 2-Acetylaminofluorene inhibits the reaction [[lipopolysaccharide, Escherichia coli O111 B4 co-treated with Galactosamine] results in increased cleavage of CASP3 protein] (PMID 12907702)
- Alprostadil inhibits the reaction [Galactosamine results in increased cleavage of and results in increased activity of CASP3 protein] (PMID 15565661)
- [Galactosamine co-treated with Lipopolysaccharides] results in increased expression of CASP3 mRNA (PMID 21401295)
- Galactosamine results in increased cleavage of and results in increased activity of CASP3 protein (PMID 15565661)
- glycine propionyl carnitine inhibits the reaction [Galactosamine results in increased expression of CASP3 mRNA] (PMID 24565947)
- [lipopolysaccharide, Escherichia coli O111 B4 co-treated with Galactosamine] results in increased cleavage of CASP3 protein (PMID 12907702)
- mangiferin inhibits the reaction [Galactosamine results in increased expression of CASP3 protein] (PMID 22118634, 22310181)
- mangiferin inhibits the reaction [Galactosamine results in increased expression of CASP9 protein] (PMID 22118634)
- [Ascorbic Acid co-treated with beta Carotene co-treated with alpha-Tocopherol co-treated with Sodium Selenite] inhibits the reaction [Galactosamine results in increased activity of CAT protein] (PMID 31022331)
- glycine propionyl carnitine inhibits the reaction [Galactosamine results in decreased activity of CAT protein] (PMID 27836788)
- [lipopolysaccharide, Escherichia coli O111 B4 co-treated with Galactosamine] results in decreased activity of CAT protein (PMID 35838105)
- purpurin anthraquinone inhibits the reaction [[lipopolysaccharide, Escherichia coli O111 B4 co-treated with Galactosamine] results in decreased activity of CAT protein] (PMID 35838105)
- Vitamin U inhibits the reaction [Galactosamine results in decreased activity of CAT protein] (PMID 35673974)
- mangiferin inhibits the reaction [Galactosamine results in increased phosphorylation of CHUK protein] (PMID 22310181)
- Genistein inhibits the reaction [Galactosamine results in increased expression of COL1A1 mRNA] (PMID 27876602)
- Genistein inhibits the reaction [Galactosamine results in increased expression of COL3A1 mRNA] (PMID 27876602)
- [lipopolysaccharide, Escherichia coli O111 B4 co-treated with Galactosamine] results in increased activity of CYP2E1 protein (PMID 35838105)
- purpurin anthraquinone inhibits the reaction [[lipopolysaccharide, Escherichia coli O111 B4 co-treated with Galactosamine] results in increased activity of CYP2E1 protein] (PMID 35838105)
- 4-phenylbutyric acid inhibits the reaction [[Lipopolysaccharides co-treated with Galactosamine] results in increased expression of DDIT3 mRNA] (PMID 28844859)
- [Lipopolysaccharides co-treated with Galactosamine] results in increased expression of DDIT3 mRNA (PMID 28844859)
- Lactulose inhibits the reaction [[Thioacetamide co-treated with Galactosamine co-treated with Lipopolysaccharides] results in increased expression of EGFR mRNA] (PMID 36414212)
- Lactulose inhibits the reaction [[Thioacetamide co-treated with Galactosamine co-treated with Lipopolysaccharides] results in increased expression of EGFR protein] (PMID 36414212)
- qingdu inhibits the reaction [[Thioacetamide co-treated with Galactosamine co-treated with Lipopolysaccharides] results in increased expression of EGFR mRNA] (PMID 36414212)
- qingdu inhibits the reaction [[Thioacetamide co-treated with Galactosamine co-treated with Lipopolysaccharides] results in increased expression of EGFR protein] (PMID 36414212)
- [Thioacetamide co-treated with Galactosamine co-treated with Lipopolysaccharides] results in increased expression of EGFR mRNA (PMID 36414212)
- [Thioacetamide co-treated with Galactosamine co-treated with Lipopolysaccharides] results in increased expression of EGFR protein (PMID 36414212)
- 4-phenylbutyric acid affects the reaction [[Lipopolysaccharides co-treated with Galactosamine] results in decreased phosphorylation of EIF2S1 protein] (PMID 28844859)
- 4-phenylbutyric acid inhibits the reaction [[Lipopolysaccharides co-treated with Galactosamine] results in increased expression of EIF2S1 mRNA] (PMID 28844859)
- [Lipopolysaccharides co-treated with Galactosamine] results in increased expression of and results in decreased phosphorylation of EIF2S1 protein (PMID 28844859)
- [Lipopolysaccharides co-treated with Galactosamine] results in increased expression of EIF2S1 mRNA (PMID 28844859)
- [lipopolysaccharide, Escherichia coli O111 B4 co-treated with Galactosamine] results in decreased activity of G6PD protein (PMID 35838105)
- purpurin anthraquinone inhibits the reaction [[lipopolysaccharide, Escherichia coli O111 B4 co-treated with Galactosamine] results in decreased activity of G6PD protein] (PMID 35838105)
- 4-phenylbutyric acid inhibits the reaction [[Lipopolysaccharides co-treated with Galactosamine] results in increased activity of GPT protein] (PMID 28844859)
- Genistein inhibits the reaction [Galactosamine results in increased expression of GPT protein] (PMID 25620059, 27876602)
- glycine propionyl carnitine inhibits the reaction [Galactosamine results in increased expression of GPT protein] (PMID 24565947)
- Lactulose inhibits the reaction [[Thioacetamide co-treated with Galactosamine co-treated with Lipopolysaccharides] results in increased expression of GPT protein] (PMID 36414212)
- [lipopolysaccharide, Escherichia coli O111 B4 co-treated with Galactosamine] results in increased expression of GPT protein (PMID 35838105)
- [Lipopolysaccharides co-treated with Galactosamine] results in increased activity of GPT protein (PMID 28844859)
- purpurin anthraquinone inhibits the reaction [[lipopolysaccharide, Escherichia coli O111 B4 co-treated with Galactosamine] results in increased expression of GPT protein] (PMID 35838105)
- qingdu inhibits the reaction [[Thioacetamide co-treated with Galactosamine co-treated with Lipopolysaccharides] results in increased expression of GPT protein] (PMID 36414212)
- [Thioacetamide co-treated with Galactosamine co-treated with Lipopolysaccharides] results in increased expression of GPT protein (PMID 36414212)
- [lipopolysaccharide, Escherichia coli O111 B4 co-treated with Galactosamine] results in decreased activity of GSR protein (PMID 35838105)
- purpurin anthraquinone inhibits the reaction [[lipopolysaccharide, Escherichia coli O111 B4 co-treated with Galactosamine] results in decreased activity of GSR protein] (PMID 35838105)
- Vitamin U inhibits the reaction [Galactosamine results in decreased activity of GSR protein] (PMID 35673974)
- GSTT3 mRNA affects the susceptibility to Galactosamine (PMID 19800905)
- 4-phenylbutyric acid inhibits the reaction [[Lipopolysaccharides co-treated with Galactosamine] results in decreased expression of HGF mRNA] (PMID 28844859)
- 4-phenylbutyric acid inhibits the reaction [[Lipopolysaccharides co-treated with Galactosamine] results in decreased expression of HGF protein] (PMID 28844859)
- [Lipopolysaccharides co-treated with Galactosamine] results in decreased expression of HGF mRNA (PMID 28844859)
- [Lipopolysaccharides co-treated with Galactosamine] results in decreased expression of HGF protein (PMID 28844859)
- [Galactosamine co-treated with Lipopolysaccharides] results in increased expression of HMOX1 mRNA (PMID 21401295)
- [[Galactosamine co-treated with Lipopolysaccharides] results in increased expression of HMOX1 mRNA] which results in increased chemical synthesis of Bilirubin (PMID 21401295)
- [lipopolysaccharide, Escherichia coli O111 B4 co-treated with Galactosamine] results in increased activity of HMOX1 protein (PMID 35838105)
- [Lipopolysaccharides co-treated with Galactosamine] results in increased expression of HMOX1 mRNA (PMID 19796704)
- mangiferin inhibits the reaction [Galactosamine results in decreased expression of HMOX1 protein] (PMID 22310181)
- purpurin anthraquinone inhibits the reaction [[lipopolysaccharide, Escherichia coli O111 B4 co-treated with Galactosamine] results in increased activity of HMOX1 protein] (PMID 35838105)
- Resveratrol inhibits the reaction [[Lipopolysaccharides co-treated with Galactosamine] results in increased expression of HMOX1 mRNA] (PMID 19796704)
- Lactulose inhibits the reaction [[Thioacetamide co-treated with Galactosamine co-treated with Lipopolysaccharides] results in increased expression of HP protein] (PMID 36414212)
- qingdu inhibits the reaction [[Thioacetamide co-treated with Galactosamine co-treated with Lipopolysaccharides] results in increased expression of HP protein] (PMID 36414212)
- [Thioacetamide co-treated with Galactosamine co-treated with Lipopolysaccharides] results in increased expression of HP protein (PMID 36414212)
- 4-phenylbutyric acid inhibits the reaction [[Lipopolysaccharides co-treated with Galactosamine] results in increased expression of HSPA5 mRNA] (PMID 28844859)
- 4-phenylbutyric acid inhibits the reaction [[Lipopolysaccharides co-treated with Galactosamine] results in increased expression of HSPA5 protein] (PMID 28844859)
- [Lipopolysaccharides co-treated with Galactosamine] results in increased expression of HSPA5 mRNA (PMID 28844859)
- [Lipopolysaccharides co-treated with Galactosamine] results in increased expression of HSPA5 protein (PMID 28844859)
- mangiferin inhibits the reaction [Galactosamine results in increased expression of IFNG mRNA] (PMID 22310181)
- mangiferin inhibits the reaction [Galactosamine results in increased phosphorylation of IKBKB protein] (PMID 22310181)
- mangiferin inhibits the reaction [Galactosamine results in decreased expression of IL10 mRNA] (PMID 22310181)
- mangiferin inhibits the reaction [Galactosamine results in increased expression of IL12B mRNA] (PMID 22310181)
- mangiferin inhibits the reaction [Galactosamine results in increased expression of IL18 mRNA] (PMID 22310181)
- Genistein inhibits the reaction [Galactosamine results in increased expression of IL1B mRNA] (PMID 25620059)
- mangiferin inhibits the reaction [Galactosamine results in increased expression of IL1B mRNA] (PMID 22310181)
- glycine propionyl carnitine inhibits the reaction [Galactosamine results in increased expression of IL6 mRNA] (PMID 27836788)
- Lactulose inhibits the reaction [[Thioacetamide co-treated with Galactosamine co-treated with Lipopolysaccharides] results in increased expression of IL6 protein] (PMID 36414212)
- mangiferin inhibits the reaction [Galactosamine results in increased expression of IL6 mRNA] (PMID 22310181)
- qingdu inhibits the reaction [[Thioacetamide co-treated with Galactosamine co-treated with Lipopolysaccharides] results in increased expression of IL6 protein] (PMID 36414212)
- [Thioacetamide co-treated with Galactosamine co-treated with Lipopolysaccharides] results in increased expression of IL6 protein (PMID 36414212)
- Genistein inhibits the reaction [Galactosamine results in increased phosphorylation of MAPK1 protein] (PMID 25620059)
- Genistein inhibits the reaction [Galactosamine results in increased phosphorylation of MAPK3 protein] (PMID 25620059)
- Lactulose inhibits the reaction [[Thioacetamide co-treated with Galactosamine co-treated with Lipopolysaccharides] results in decreased expression of MAZ mRNA] (PMID 36414212)
- Lactulose inhibits the reaction [[Thioacetamide co-treated with Galactosamine co-treated with Lipopolysaccharides] results in decreased expression of MAZ protein] (PMID 36414212)
- qingdu inhibits the reaction [[Thioacetamide co-treated with Galactosamine co-treated with Lipopolysaccharides] results in decreased expression of MAZ mRNA] (PMID 36414212)
- qingdu inhibits the reaction [[Thioacetamide co-treated with Galactosamine co-treated with Lipopolysaccharides] results in decreased expression of MAZ protein] (PMID 36414212)
- [Thioacetamide co-treated with Galactosamine co-treated with Lipopolysaccharides] results in decreased expression of MAZ mRNA (PMID 36414212)
- [Thioacetamide co-treated with Galactosamine co-treated with Lipopolysaccharides] results in decreased expression of MAZ protein (PMID 36414212)
- 4-phenylbutyric acid inhibits the reaction [[Lipopolysaccharides co-treated with Galactosamine] results in decreased expression of MET mRNA] (PMID 28844859)
- [Lipopolysaccharides co-treated with Galactosamine] results in decreased expression of MET mRNA (PMID 28844859)
- Dithiothreitol inhibits the reaction [[Galactosamine co-treated with Lipopolysaccharides] results in increased activity of MGST1 protein] (PMID 18634816)
- [Galactosamine co-treated with Lipopolysaccharides] results in increased activity of MGST1 protein (PMID 18634816)
- Lactulose inhibits the reaction [[Thioacetamide co-treated with Galactosamine co-treated with Lipopolysaccharides] results in increased expression of MIR34C mRNA] (PMID 36414212)
- qingdu inhibits the reaction [[Thioacetamide co-treated with Galactosamine co-treated with Lipopolysaccharides] results in increased expression of MIR34C mRNA] (PMID 36414212)
- [Thioacetamide co-treated with Galactosamine co-treated with Lipopolysaccharides] results in increased expression of MIR34C mRNA (PMID 36414212)
- [Ascorbic Acid co-treated with beta Carotene co-treated with alpha-Tocopherol co-treated with Sodium Selenite] inhibits the reaction [Galactosamine results in increased activity of MPO protein] (PMID 31022331)
- Vitamin U inhibits the reaction [Galactosamine results in increased activity of MPO protein] (PMID 35673974)
- mangiferin affects the reaction [Galactosamine affects the localization of NFE2L2 protein] (PMID 22310181)
- mangiferin inhibits the reaction [Galactosamine results in decreased expression of NFE2L2 protein] (PMID 22310181)
- Alprostadil inhibits the reaction [Galactosamine results in decreased expression of NFKBIA protein] (PMID 15565661)
- Enzyme Inhibitors inhibits the reaction [Alprostadil inhibits the reaction [Galactosamine results in decreased expression of NFKBIA protein]] (PMID 15565661)
- mangiferin inhibits the reaction [Galactosamine results in decreased expression of NFKBIA protein] (PMID 22310181)
- Alprostadil inhibits the reaction [Galactosamine results in increased expression of NOS2 mRNA] (PMID 15565661)
- Alprostadil inhibits the reaction [Galactosamine results in increased expression of NOS2 promoter] (PMID 15565661)
- Alprostadil inhibits the reaction [Galactosamine results in increased expression of NOS2 protein] (PMID 15565661)
- Enzyme Inhibitors inhibits the reaction [Alprostadil inhibits the reaction [Galactosamine results in increased expression of NOS2 protein]] (PMID 15565661)
- [Galactosamine co-treated with Lipopolysaccharides] results in increased expression of NOS2 mRNA (PMID 21401295)
- [[Galactosamine co-treated with Lipopolysaccharides] results in increased expression of NOS2 mRNA] which results in increased chemical synthesis of Nitrites (PMID 21401295)
- Galactosamine promotes the reaction [Alprostadil results in increased expression of NOS2 protein] (PMID 15189274)
- Genistein inhibits the reaction [Galactosamine results in increased expression of NOS2 protein] (PMID 25620059)
- [Lipopolysaccharides co-treated with Galactosamine] results in increased expression of NOS2 mRNA (PMID 19796704)
- mangiferin inhibits the reaction [Galactosamine results in increased expression of NOS2 protein] (PMID 22118634, 22310181)
- Resveratrol inhibits the reaction [[Lipopolysaccharides co-treated with Galactosamine] results in increased expression of NOS2 mRNA] (PMID 19796704)
- mangiferin inhibits the reaction [Galactosamine results in decreased expression of NQO1 protein] (PMID 22310181)
- Lactulose inhibits the reaction [[Thioacetamide co-treated with Galactosamine co-treated with Lipopolysaccharides] results in decreased expression of OCLN mRNA] (PMID 36414212)
- Lactulose inhibits the reaction [[Thioacetamide co-treated with Galactosamine co-treated with Lipopolysaccharides] results in decreased expression of OCLN protein] (PMID 36414212)
- qingdu inhibits the reaction [[Thioacetamide co-treated with Galactosamine co-treated with Lipopolysaccharides] results in decreased expression of OCLN mRNA] (PMID 36414212)
- qingdu inhibits the reaction [[Thioacetamide co-treated with Galactosamine co-treated with Lipopolysaccharides] results in decreased expression of OCLN protein] (PMID 36414212)
- [Thioacetamide co-treated with Galactosamine co-treated with Lipopolysaccharides] results in decreased expression of OCLN mRNA (PMID 36414212)
- [Thioacetamide co-treated with Galactosamine co-treated with Lipopolysaccharides] results in decreased expression of OCLN protein (PMID 36414212)
- Genistein inhibits the reaction [Galactosamine results in increased expression of PTGS2 protein] (PMID 25620059)
- PTTG1 mRNA affects the susceptibility to Galactosamine (PMID 19800905)
- mangiferin inhibits the reaction [Galactosamine results in increased expression of RELA protein] (PMID 22310181)
- Genistein inhibits the reaction [Galactosamine results in increased phosphorylation of SMAD2 protein] (PMID 27876602)
- Genistein inhibits the reaction [Galactosamine results in increased phosphorylation of SMAD3 protein] (PMID 27876602)
- Genistein inhibits the reaction [Galactosamine results in decreased expression of SMAD7 protein] (PMID 27876602)
- [Galactosamine co-treated with Lipopolysaccharides] results in decreased expression of SOD1 mRNA (PMID 21401295)
- Genistein inhibits the reaction [Galactosamine results in increased expression of TGFB1 mRNA] (PMID 27876602)
- Genistein inhibits the reaction [Galactosamine results in increased expression of TGFB1 protein] (PMID 27876602)
- glycine propionyl carnitine inhibits the reaction [Galactosamine results in increased expression of TGFB1 protein] (PMID 27836788)
- Lactulose inhibits the reaction [[Thioacetamide co-treated with Galactosamine co-treated with Lipopolysaccharides] results in decreased expression of TJP1 mRNA] (PMID 36414212)
- Lactulose inhibits the reaction [[Thioacetamide co-treated with Galactosamine co-treated with Lipopolysaccharides] results in decreased expression of TJP1 protein] (PMID 36414212)
- qingdu inhibits the reaction [[Thioacetamide co-treated with Galactosamine co-treated with Lipopolysaccharides] results in decreased expression of TJP1 mRNA] (PMID 36414212)
- qingdu inhibits the reaction [[Thioacetamide co-treated with Galactosamine co-treated with Lipopolysaccharides] results in decreased expression of TJP1 protein] (PMID 36414212)
- [Thioacetamide co-treated with Galactosamine co-treated with Lipopolysaccharides] results in decreased expression of TJP1 mRNA (PMID 36414212)
- [Thioacetamide co-treated with Galactosamine co-treated with Lipopolysaccharides] results in decreased expression of TJP1 protein (PMID 36414212)
- Alprostadil promotes the reaction [Galactosamine results in increased expression of TNF protein] (PMID 10221824)
- Genistein inhibits the reaction [Galactosamine results in increased expression of TNF protein] (PMID 25620059)
- glycine propionyl carnitine inhibits the reaction [Galactosamine results in increased expression of TNF mRNA] (PMID 27836788)
- glycine propionyl carnitine inhibits the reaction [Galactosamine results in increased expression of TNF protein] (PMID 24565947)
- mangiferin inhibits the reaction [Galactosamine results in increased expression of TNF mRNA] (PMID 22310181)
- mangiferin inhibits the reaction [Galactosamine results in increased expression of TNF protein] (PMID 22118634)
- 4-phenylbutyric acid inhibits the reaction [[Lipopolysaccharides co-treated with Galactosamine] results in increased expression of VEGFA mRNA] (PMID 28844859)
- [Lipopolysaccharides co-treated with Galactosamine] results in increased expression of VEGFA mRNA (PMID 28844859)
- Vitamin U inhibits the reaction [Galactosamine results in increased activity of XDH protein] (PMID 35673974)

Effects on cell and tissue processes:
- Alprostadil inhibits the reaction [Galactosamine results in increased apoptotic DNA fragmentation], in Liver (PMID 10221824)
- Galactosamine results in increased apoptotic DNA fragmentation, in Liver (PMID 10221824)
- Galactosamine results in increased apoptotic DNA fragmentation, in Hepatocytes, Cells, Cultured (PMID 15189274, 15610455)
- Alprostadil inhibits the reaction [Galactosamine results in increased apoptotic process], in Hepatocytes, Cells, Cultured (PMID 15189274, 15565661, 15610455)
- Alprostadil inhibits the reaction [Galactosamine results in increased apoptotic process], in Liver (PMID 10221824)
- Galactosamine results in increased apoptotic process, in Hepatocytes, Cells, Cultured (PMID 15189274, 15565661, 15610455)
- Galactosamine results in increased apoptotic process, in Liver (PMID 10221824, 25620059, 27836788)
- Genistein inhibits the reaction [Galactosamine results in increased apoptotic process], in Liver (PMID 25620059, 27876602)
- glycine propionyl carnitine inhibits the reaction [Galactosamine results in increased apoptotic process], in Liver (PMID 27836788)
- Galactosamine results in decreased arylesterase activity, in Brain (PMID 35673974)
- Vitamin U inhibits the reaction [Galactosamine results in decreased arylesterase activity], in Brain (PMID 35673974)
- [lipopolysaccharide, Escherichia coli O111 B4 co-treated with Galactosamine] affects bilirubin transport, in Serum (PMID 35838105)
- [[lipopolysaccharide, Escherichia coli O111 B4 co-treated with Galactosamine] affects bilirubin transport] which results in increased abundance of Bilirubin, in Serum (PMID 35838105)
- purpurin anthraquinone inhibits the reaction [[[lipopolysaccharide, Escherichia coli O111 B4 co-treated with Galactosamine] affects bilirubin transport] which results in increased abundance of Bilirubin], in Serum (PMID 35838105)
- Galactosamine results in decreased carbonate dehydratase activity, in Brain (PMID 35673974)
- Galactosamine results in decreased carbonate dehydratase activity, in Cerebellum (PMID 35673974)
- Vitamin U inhibits the reaction [Galactosamine results in decreased carbonate dehydratase activity], in Cerebellum (PMID 35673974)
- Galactosamine results in decreased cell cycle, in Liver (PMID 10221824)
- Galactosamine results in increased cell population proliferation, in Liver (PMID 16208626)
- Lactulose inhibits the reaction [[Thioacetamide co-treated with Galactosamine co-treated with Lipopolysaccharides] results in increased cell population proliferation], in Liver (PMID 36414212)
- qingdu inhibits the reaction [[Thioacetamide co-treated with Galactosamine co-treated with Lipopolysaccharides] results in increased cell population proliferation], in Liver (PMID 36414212)
- [Thioacetamide co-treated with Galactosamine co-treated with Lipopolysaccharides] results in increased cell population proliferation, in Liver (PMID 36414212)
- [Galactosamine results in increased abundance of Reactive Oxygen Species] which results in increased cellular response to oxidative stress, in Kidney (PMID 22118634)
- mangiferin inhibits the reaction [[Galactosamine results in increased abundance of Reactive Oxygen Species] which results in increased cellular response to oxidative stress], in Kidney (PMID 22118634)
- Galactosamine results in decreased cholesterol biosynthetic process, in Plasma (PMID 6631239)
